Complex: bZIP transcription factor complex, ATF4-MAFB
Organism: Homo sapiens
Complex Portal accession: CPX-6567
Also called: ATF4-MAFB transcription factor complex
Assembly: Heterodimer

Transcription factor complex which binds to a specific DNA consensus sequence to regulate transcription. The DNA recognition sequence depends on the composition of the bZIP dimer with the complex either binding to the preferred region of one of the partners or to a novel bZIP cognate site. ATF4 acts both as a regulator of normal cellular processes and also coordinates the general retrograde response to stress, acting downstream of the integrated stress response signaling pathways to decrease global translation.

Properties: Dimerization is mediated by the basic leucine-zipper (bZIP) 60-80 amino acid domain, consisting of a highly conserved DNA binding basic region and a more diversified leucine zipper dimerization region. The latter domain adopts an alpha helical structure where leucine, or leucine-like, side chains line up on the same side of the helix and interact with the alpha helix of the leucine zipper of the other family member to enable dimer formation. DNA binding specificity appears to be linked to low-affinity binding sites which guide transcription factors to their cognate target sites.

Gene Ontology: nucleus (GO:0005634); regulation of transcription by RNA polymerase II (GO:0006357); RNA polymerase II transcription regulatory region sequence-specific DNA binding (GO:0000977); DNA-binding transcription factor activity, RNA polymerase II-specific (GO:0000981); RNA polymerase II transcription regulator complex (GO:0090575); integrated stress response signaling (GO:0140467)

Components:
ATF4 (Cyclic AMP-dependent transcription factor ATF-4, UniProt P18848), 1 copy
MAFB (Transcription factor MafB, UniProt Q9Y5Q3), 1 copy

Evidence: physical interaction evidence used in manual assertion (ECO:0000353); intact:EBI-26588699
References: PMID 23661758, PMID 28186491, PMID 28566324